Relations of Homo sapiens CDC26 in PhosphoSitePlus, through Pathway Commons

CDC26 has its phosphorylation controlled by LATS1 [PMID 25723520]; LATS2 [PMID 25723520].